The Spanin3 (Spanin3) Family (TC 1.M.3)
=======================================

Transporter Classification Database family. Class 1: Channels/Pores; subclass 1.M: .

The Spanin3 (Spanin3) Family

Under usual laboratory conditions, lysis by bacteriophage lambda requires only the holin and endolysin genes, but not the Rz and Rz1 genes, of the lysis cassette. Defects in Rz or Rz1 block lysis only in the presence of high concentrations of divalent cations (see TC# 9.B.71). While Rz and Rz1 equivalents have been identified in, for example, T7 and P2 phage, many phages, including such well-studied classic phages as T4, P1, T1, Mu and SP6, have been reported to lack annotated Rz/Rz1 equivalents. Possibly these proteins are not required for cell lysis in some instances, or alternatively, other non homologous proteins may provide this disruptive function. The prototype for the Spanin3 family is the spanin complex of phage T4. However there are 3 sub-families, 1.M.3.1, 2 and 3. The evidence for 1.M.1 and 1.M.3,3 being related is substantial, but that for 1.M.3.2 is less convincing.

Summer et al. (2007) reported that a search strategy based primarily on gene arrangement and membrane localization signals, rather than sequence similarity, revealed that Rz/Rz1 equivalents may be nearly ubiquitous among phages of Gram-negative bacteria. In fact, 120 of 137 phages possessed genes that fit the search criteria. In the case of T4, a deletion of a non-overlapping gene pair, pseT.2 and pseT.3, considered as Rz/Rz1 equivalents, resulted in the same divalent cation-dependent lysis phenotype that was known for characterized mutants of T7 that lacked the Rz/Rz1 system. In T1 and six other phages, Rz/Rz1 pairs were not found, but a single gene encoding an outer membrane lipoprotein with a C-terminal transmembrane domain capable of integration into the inner membrane was identified. These proteins were named ''spanins,'' since they are predicted to span the periplasm, providing a physical connection between the inner and outer membranes. The T1 spanin gene was shown to complement the lambda Rz-Rz1- lysis defect, indicating that spanins function as Rz/Rz1 equivalents. The widespread presence of Rz/Rz1 or their spanin equivalents in phages of Gram-negative hosts suggests a strong selective advantage and that their role in the ecology of these phages is greater than that inferred from the mild laboratory phenotype (Summer et al. 2007).